EC 2.1.1.49: amine N-methyltransferase (BRENDA)
Reaction: S-adenosyl-L-methionine + an amine = S-adenosyl-L-homocysteine + a methylated amine
Class: Transferases > Transferring one-carbon groups > Methyltransferases
Synonyms: aromatic alkylamine-N-methyltransferase, arylamine N-methyltransferase, methyltransferase, tryptamine, nicotine N-methyltransferase, tryptamine methyltransferase, tryptamine N-methyltransferase
KEGG pathways: Tryptophan metabolism
MetaCyc pathways: beta-alanine betaine biosynthesis

Protein:
- 10-16 week old; Oryctolagus cuniculus, Oryctolagus cuniculus New Zealand [Crooks 1986, Ansher 1986]
- Sprague-Dawley strain male rats; Rattus norvegicus [Hsu 1973]
- Sprague-Dawley strain male rats; rats with common bile duct ligation and obstructive jaundice respectively; Rattus norvegicus [Kim 2001]
- amine N-methyltransferase A; Bos taurus [Bahnmaier 1999]
- amine N-methyltransferase A and B; 10-16 week old; Oryctolagus cuniculus [Ansher 1986]

Natural substrates and products:
- (R)-isosalsoline + methyl group donor -> N-methyl-(R)-isosalsoline + demethylated methyl group donor (product: N-methyl-(R)-isosalsoline is enzymatically formed in liver and can be transported into the brain from blood, it may act as neurotransmitter); Bos taurus [Bahnmaier 1999]
- S-adenosyl-L-methionine + an amine -> S-adenosyl-L-homocysteine + an N-methylamine (enzymes participate in detoxication, recycling of drugs after initial demethylation); Oryctolagus cuniculus [Ansher 1986]
- S-adenosyl-L-methionine + an amine -> S-adenosyl-L-homocysteine + an N-methylamine (xenobiotic biotransforming enzyme, enzyme is leaked easily into the blood stream due to an increased membrane permeability of hepatocytes caused by cholestasis); Rattus norvegicus [Kim 2001]

Substrates and products:
- two N-methyltransferases A and B with very broad but overlapping substrate specificity for primary and secondary amines, lipophilic substrates, overview poor substrates, no substrates: N-acetylserotonine, 4-aminoacetophenone, 4-aminophenol, benzamide, 4-chloroaniline, deoxyepinephrine, 1,4-diaminobutane, dopamine, 1-ethanol-2-amine, ethylenediamine, histamine, histidine methylester, 3-hydroxytryptamine, indole, pyrrole, methylamine, N-methyldopamine, nicotinamide, octopamine, phenylalanine, phenylethanolamine, theophylline, tryptophan, tyrosine, N,N-dimethyltryptamine; Oryctolagus cuniculus, Oryctolagus cuniculus New Zealand [Ansher 1986]
- S-adenosyl-L-methionine + 1,2,3,4-tetrahydroisoquinoline -> S-adenosyl-L-homocysteine + N-methyl-1,2,3,4-tetrahydroisoquinoline (amine N-methyltransferase A); Bos taurus [Bahnmaier 1999]
- S-adenosyl-L-methionine + 5-methyloxytryptamine -> ? (higher activity with transferase A); Oryctolagus cuniculus [Ansher 1986]
- S-adenosyl-L-methionine + 7,8-dichloro-1,2,3,4-tetrahydroisoquinoline -> ? (substrate with highest apparent kcat); Oryctolagus cuniculus [Ansher 1986]
- S-adenosyl-L-methionine + alpha-N-methyltryptamine -> S-adenosyl-L-homocysteine + alpha,alpha-N,N-dimethyltryptamine; Oryctolagus cuniculus, Oryctolagus cuniculus New Zealand [Ansher 1986]
- S-adenosyl-L-methionine + alpha-N-methyltryptamine -> S-adenosyl-L-homocysteine + alpha,alpha-N,N-dimethyltryptamine (product: N,N-dimethyltryptamine as product); Rattus norvegicus [Hsu 1973]
- S-adenosyl-L-methionine + alpha-N-methyltryptamine -> S-adenosyl-L-homocysteine + alpha,alpha-N,N-dimethyltryptamine (product: no methylation of indolic nitrogen); Oryctolagus cuniculus, Oryctolagus cuniculus New Zealand [Crooks 1986]
- S-adenosyl-L-methionine + aniline -> S-adenosyl-L-homocysteine + N-methylaniline (poor substrate); Oryctolagus cuniculus [Ansher 1986]
- S-adenosyl-L-methionine + anisidine -> ? (higher activity with transferase B); Oryctolagus cuniculus [Ansher 1986]
- S-adenosyl-L-methionine + beta-phenylethylamine -> ? (5-methyltetrahydrofolate can replace S-adenosyl-L-methionine as methyl donor); Rattus norvegicus [Hsu 1973]
- S-adenosyl-L-methionine + desmethylimipramine -> S-adenosyl-L-homocysteine + imipramine (higher activity with transferase A); Oryctolagus cuniculus, Oryctolagus cuniculus New Zealand [Ansher 1986]
- S-adenosyl-L-methionine + imidazole -> ? (higher activity with transferase A); Oryctolagus cuniculus [Ansher 1986]
- S-adenosyl-L-methionine + isosalsoline -> S-adenosyl-L-homocysteine + N-methylisosalsoline (isosalsoline is identical with 7-hydroxy-6-methoxy-1-methyl-1,2,3,4-tetrahydroisoquinoline, stereospecific N-methylation by amine N-methyltransferase A, (+)-(R)-enantiomer is preferentially methylated); Bos taurus [Bahnmaier 1999]
- S-adenosyl-L-methionine + N-methylbutylamine -> S-adenosyl-L-homocysteine + N,N-dimethylbutylamine (only transferase A); Oryctolagus cuniculus [Ansher 1986]
- S-adenosyl-L-methionine + N-methylcyclohexylamine -> S-adenosyl-L-homocysteine + N,N-dimethylcyclohexylamine (only transferase A); Oryctolagus cuniculus [Ansher 1986]
- S-adenosyl-L-methionine + N-methyltryptamine -> S-adenosyl-L-homocysteine + N,N-dimethyltryptamine; Oryctolagus cuniculus, Oryctolagus cuniculus New Zealand [Ansher 1986]
- S-adenosyl-L-methionine + phenyltetrahydropyridine -> ? (higher activity with transferase A); Oryctolagus cuniculus [Ansher 1986]
- S-adenosyl-L-methionine + pyrazole -> ? (higher activity with transferase A); Oryctolagus cuniculus [Ansher 1986]
- S-adenosyl-L-methionine + salsolidine -> S-adenosyl-L-homocysteine + N-methylsalsolidine (salsolidine is identical with 6,7-dimethoxy-1-methyl-1,2,3,4-tetrahydroisoquinoline, stereospecific N-methylation by amine N-methyltransferase A, (-)-(S)-enantiomer is preferentially methylated); Bos taurus [Bahnmaier 1999]
- S-adenosyl-L-methionine + tryptamine -> S-adenosyl-L-homocysteine + alpha-N-methyltryptamine (S-adenosyl-L-methionine-dependent enzyme); Rattus norvegicus [Kim 2001]
- S-adenosyl-L-methionine + tryptamine -> S-adenosyl-L-homocysteine + alpha-N-methyltryptamine (i.e. 3-[2-aminoethyl] indole, best substrate, two N-methyltransferases: A and B, non-specific); Oryctolagus cuniculus, Oryctolagus cuniculus New Zealand, Rattus norvegicus [Crooks 1986, Hsu 1973, Ansher 1986]
- S-adenosyl-L-methionine + tryptamine -> S-adenosyl-L-homocysteine + alpha-N-methyltryptamine (two N-methyltransferases, non-specific or specific for tryptamine, 5-methyltetrahydrofolate can replace S-adenosyl-L-methionine as methyl donor); Rattus norvegicus [Hsu 1973]

Cofactors:
- S-adenosyl-L-methionine; Oryctolagus cuniculus, Rattus norvegicus [Crooks 1986, Hsu 1973, Ansher 1986, Kim 2001]

Activators (+):
- biosynthesis of enzyme is induced in response to obstructive jaundice; Rattus norvegicus [Kim 2001]

Inhibitors (-):
- substrate inhibition, but not by tryptamine and 7,8-dichloro-1,2,3,4-tetrahydroisoquinoline; Oryctolagus cuniculus [Ansher 1986]
- N,N-Dimethyltryptamine (competitive inhibitor); Oryctolagus cuniculus [Ansher 1986]

Ki:
- 0.006 mM for N,N-Dimethyltryptamine (N-methyltransferase B); Oryctolagus cuniculus [Ansher 1986]
- 0.01 mM for N,N-Dimethyltryptamine (N-methyltransferase A); Oryctolagus cuniculus [Ansher 1986]

KM:
- 0.01 mM for 7,8-dichloro-1,2,3,4-tetrahydroisoquinoline (transferase A, pH 7.6); Oryctolagus cuniculus [Ansher 1986]
- 0.015 mM for S-adenosyl-L-methionine (1 mM tryptamine as methyl acceptor, pH 8.5); Oryctolagus cuniculus [Ansher 1986]
- 0.12 mM for tryptamine (transferase B, pH 8.5); Oryctolagus cuniculus [Ansher 1986]
- 0.2 mM for imidazole (transferase A, pH 8.5); Oryctolagus cuniculus [Ansher 1986]
- 0.24 mM for desmethylimipramine (transferase B, pH 8.5); Oryctolagus cuniculus [Ansher 1986]
- 0.3 mM for desmethylimipramine (transferase A, pH 8.5); Oryctolagus cuniculus [Ansher 1986]
- 0.3 mM for tryptamine (transferase A, pH 8.5); Oryctolagus cuniculus [Ansher 1986]
- 1.5 mM for pyrazole (transferase A, pH 7.6); Oryctolagus cuniculus [Ansher 1986]
- 2 mM for 7,8-dichloro-1,2,3,4-tetrahydroisoquinoline (transferase B, pH 7.6); Oryctolagus cuniculus [Ansher 1986]
- 28.3 mM for tryptamine (mitochondrial enzyme, cholestatic liver, S-adenosyl-L-methionine); Rattus norvegicus [Kim 2001]
- 3.2 mM for pyrazole (transferase B, pH 7.6); Oryctolagus cuniculus [Ansher 1986]
- 32.5 mM for tryptamine (mitochondrial enzyme, control liver, S-adenosyl-L-methionine); Rattus norvegicus [Kim 2001]
- 34.1 mM for tryptamine (microsomal enzyme, cholestatic liver, S-adenosyl-L-methionine); Rattus norvegicus [Kim 2001]
- 35.6 mM for tryptamine (microsomal enzyme, control liver, S-adenosyl-L-methionine); Rattus norvegicus [Kim 2001]
- 5.1 mM for imidazole (transferase B, pH 8.5); Oryctolagus cuniculus [Ansher 1986]
- 6.25 mM for beta-phenylethylamine (5-methyltetrahydrofolate as methyl donor); Rattus norvegicus [Hsu 1973]
- 7.6 mM for aniline (transferase A, pH 7.6); Oryctolagus cuniculus [Ansher 1986]
- 7.8 mM for aniline (transferase B, pH 7.6); Oryctolagus cuniculus [Ansher 1986]
- 8.3 mM for tryptamine (5-methyltetrahydrofolate as methyl donor); Rattus norvegicus [Hsu 1973]

kcat:
- 0.0333 s-1 for aniline (transferase A, pH 7.6); Oryctolagus cuniculus [Ansher 1986]
- 0.0333 s-1 for desmethylimipramine (transferase B, pH 8.5); Oryctolagus cuniculus [Ansher 1986]
- 0.0833 s-1 for imidazole (transferase A, pH 8.5); Oryctolagus cuniculus [Ansher 1986]
- 0.1 s-1 for pyrazole (transferase B, pH 7.6); Oryctolagus cuniculus [Ansher 1986]
- 0.117 s-1 for S-adenosyl-L-methionine (transferase B, pH 8.5); Oryctolagus cuniculus [Ansher 1986]
- 0.167 s-1 for imidazole (transferase B, pH 8.5); Oryctolagus cuniculus [Ansher 1986]
- 0.2 s-1 for S-adenosyl-L-methionine (transferase A, pH 8.5); Oryctolagus cuniculus [Ansher 1986]
- 0.233 s-1 for desmethylimipramine (transferase A, pH 8.5); Oryctolagus cuniculus [Ansher 1986]
- 0.25 s-1 for pyrazole (transferase A, pH 7.6); Oryctolagus cuniculus [Ansher 1986]
- 0.367 s-1 for aniline (transferase B, pH 7.6); Oryctolagus cuniculus [Ansher 1986]
- 0.4 s-1 for tryptamine (transferase A, pH 8.5); Oryctolagus cuniculus [Ansher 1986]
- 0.45 s-1 for tryptamine (transferase B, pH 8.5); Oryctolagus cuniculus [Ansher 1986]
- 0.667 s-1 for 7,8-dichloro-1,2,3,4-tetrahydroisoquinoline (transferase A, pH 7.6); Oryctolagus cuniculus [Ansher 1986]
- 3.67 s-1 for 7,8-dichloro-1,2,3,4-tetrahydroisoquinoline (transferase B, pH 7.6); Oryctolagus cuniculus [Ansher 1986]

Specific activity:
- specific activities of serum, control and cholestatic liver in cytosolic, mitochondrial and microsomal preparations for 0.5, 1, 2, 3, 7, 14, 28 and 42 days after common bile duct ligation, activities of mitochondrial and microsomal enzyme in cholestatic liver and of serum enzyme increase after common bile duct ligation, Vmax-values; Rattus norvegicus [Kim 2001]
- 0.00000038 µmol/min/mg (beta-phenylethylamine + S-adenosyl-L-methionine); Rattus norvegicus [Hsu 1973]
- 0.00000118 µmol/min/mg (tryptamine + S-adenosyl-L-methionine); Rattus norvegicus [Hsu 1973]
- 0.0000012 µmol/min/mg (N-methyltransferase A, (-)-(S)-isosalsoline); Bos taurus [Bahnmaier 1999]
- 0.0000021 µmol/min/mg (N-methyltransferase A, (-)-(S)-salsolidine); Bos taurus [Bahnmaier 1999]
- 0.0000033 µmol/min/mg (N-methyltransferase A, (+)-(R)-isosalsoline); Bos taurus [Bahnmaier 1999]
- 0.000065 µmol/min/mg (beta-phenylethylamine + 5-methyltetrahydrofolate); Rattus norvegicus [Hsu 1973]
- 0.000068 µmol/min/mg (N-methyltransferase A, aniline); Oryctolagus cuniculus [Ansher 1986]
- 0.000198 µmol/min/mg (tryptamine + 5-methyltetrahydrofolate); Rattus norvegicus [Hsu 1973]
- 0.00022 µmol/min/mg (N-methyltransferase B, desmethylimipramine); Oryctolagus cuniculus [Ansher 1986]
- 0.00026 µmol/min/mg (N-methyltransferase A, desmethylimipramine); Oryctolagus cuniculus [Ansher 1986]
- 0.00044 µmol/min/mg (N-methyltransferase A, tryptamine); Oryctolagus cuniculus [Ansher 1986]
- 0.00127 µmol/min/mg (N-methyltransferase B, aniline); Oryctolagus cuniculus [Ansher 1986]
- 0.0031 µmol/min/mg (N-methyltransferase B, tryptamine); Oryctolagus cuniculus [Ansher 1986]

Localisation:
- cytosol (liver); Rattus norvegicus [Kim 2001]
- membrane (hepatic membrane-bound enzyme); Rattus norvegicus [Kim 2001]
- microsome (liver); Rattus norvegicus [Kim 2001]
- mitochondrion (liver); Rattus norvegicus [Kim 2001]

Source tissue:
- brain; Rattus norvegicus [Hsu 1973, Kim 2001]
- heart; Rattus norvegicus [Kim 2001]
- liver; Bos taurus [Bahnmaier 1999]
- liver (investigation of enzyme in cholestatic liver, induced by common bile duct ligation for a period of 42 days); Rattus norvegicus [Kim 2001]
- liver (two amine N-methyltransferases, A and B); Oryctolagus cuniculus [Crooks 1986, Ansher 1986]
- lung; Oryctolagus cuniculus, Rattus norvegicus [Crooks 1986, Kim 2001]
- salivary gland; Rattus norvegicus [Kim 2001]
- serum (investigation of enzyme in serum, after common bile duct ligation for a period of 42 days); Rattus norvegicus [Kim 2001]
- small intestine; Rattus norvegicus [Kim 2001]
- stomach; Rattus norvegicus [Kim 2001]

Subunits:
- aggregation upon denaturation leads to 60 kDa and 90 kDa fractions; Oryctolagus cuniculus [Ansher 1986]
- monomer (1 * 30000, SDS-PAGE); Oryctolagus cuniculus [Ansher 1986]

Molecular weight:
- amino acid composition of transferase A; Oryctolagus cuniculus [Ansher 1986]
- 30000 Da (gel filtration); Oryctolagus cuniculus [Ansher 1986]

pH optimum:
- transferase A: pI 4.9, transferase B: pI 5.1; Oryctolagus cuniculus [Ansher 1986]
- 6.5-7 (5-methyltetrahydrofolate as donor); Rattus norvegicus [Hsu 1973]
- 7.9 (S-adenosyl-L-methionine as donor); Rattus norvegicus [Hsu 1973]
- 8.5; Oryctolagus cuniculus [Ansher 1986]

pH range:
- 7.2-8.9 (tryptamine, about half-maximal activity at pH 7.2 and 8.9, transferase A); Oryctolagus cuniculus [Ansher 1986]
- 7.5-8.8 (tryptamine, about half-maximal activity at pH 7.5 and 90% at pH 8.8, transferase B); Oryctolagus cuniculus [Ansher 1986]

Temperature optimum:
- 37 °C (assay at); Rattus norvegicus, Oryctolagus cuniculus, Bos taurus [Hsu 1973, Ansher 1986, Bahnmaier 1999, Kim 2001]

pH stability:
- 6.2 (optimal for transferase A); Oryctolagus cuniculus [Ansher 1986]
- 7.8 (optimal for transferase B); Oryctolagus cuniculus [Ansher 1986]

Storage:
- -80°C, partially purified, per month, less than 10% loss of activity; Oryctolagus cuniculus [Ansher 1986]
- -80°C, purified, per month, about 25% loss of activity; Oryctolagus cuniculus [Ansher 1986]
- 2°C, per week, 25% loss of activity; Oryctolagus cuniculus [Ansher 1986]

Purification:
- amine N-methyltransferase A; Bos taurus [Bahnmaier 1999]
- partial; Rattus norvegicus [Hsu 1973]
- two N-methyltransferases A and B separable by ammonium sulfate fractionation, HPLC-ion exchange chromatography; Oryctolagus cuniculus [Ansher 1986]

Names used:
- aromatic alkylamine-N-methyltransferase; Rattus norvegicus [Hsu 1973]

References:
[Crooks 1986] Crooks, P.A.; Godin, C.S.; Nwosu, C.G.; Ansher, S.S.; Jakoby, W.B. Reevaluation of the products of tryptamine catalyzed by rabbit liver N-methyltransferases (1986), Biochem. Pharmacol., 35, 1600-1603.
[Hsu 1973] Hsu, L.L.; Mandell, A.J. Multiple N-methyltransferases for aromatic alkylamines in brain (1973), Life Sci., 13, 847-858.
[Ansher 1986] Ansher, S.S.; Jakoby, W.B. Amine N-methyltransferases from rabbit liver (1986), J. Biol. Chem., 261, 3996-4001.
[Bahnmaier 1999] Bahnmaier, A.H.; Woesle, B.; Thomas, H. Stereospecific N-methylation of the tetrahydroisoquinoline alkaloids isosalsoline and salsolidine by amine N-methyltransferase A from bovine liver (1999), Chirality, 11, 160-165.
[Kim 2001] Kim, Y.H.; Joo, I. Arylamine N-methyltransferase and thiol methyltransferase activities in cholestatic rat liver induced by common bile duct ligation (2001), Exp. Mol. Med., 33, 23-28.